Relations of Homo sapiens KIF26A in Comparative Toxicogenomics Database, through Pathway Commons
This database curates links between chemicals and genes. Its gene-to-gene pairs are inferred by rule, often only because both genes are linked to the same chemical, so the cited papers may not show a direct effect.

KIF26A has its expression controlled by NOG [PMID 27188386].
KIF26A is affected by Aflatoxin B2 alpha [PMID 30157460]; FR900359 [PMID 37730182]; N(alpha)-methyl-L-tryptophan [PMID 31054353]; Resveratrol [PMID 23557933]; S-(1,2-dichlorovinyl)-L-cysteine [PMID 35811015]; acrylamide [PMID 32763439]; aflatoxin B1 [PMID 30157460]; all-trans-retinoic acid [PMID 21934132, 23724009, 23830798]; benzo[a]pyrene [PMID 27901495]; benzo[e]pyrene [PMID 30157460]; cadmium dichloride [PMID 26472689]; calcitriol [PMID 16002434]; dorsomorphin [PMID 27188386]; doxorubicin [PMID 29803840]; methapyrilene [PMID 30157460]; methylmercury chloride [PMID 28001369]; phenylmercury acetate [PMID 26272509, 27188386]; sodium arsenite [PMID 34032870]; trichostatin A [PMID 24935251, 26272509, 27188386]; valproic acid [PMID 23179753, 25979313, 26272509, 27188386, 29154799]; vorinostat [PMID 26272509, 27188386].